A biochemical reaction

[Equation]
2-Hydroxy-2,4-pentadienoate + Formate <=> 2-Hydroxymuconate semialdehyde + H2O

[Compounds]
* H2O (C00001, H2O)
* Formate (C00058, CH2O2)
* 2-Hydroxy-2,4-pentadienoate (C00596, C5H6O3)
* 2-Hydroxymuconate semialdehyde (C00682, C6H6O4)

[Substrate-product pairs]
* Formate / 2-Hydroxymuconate semialdehyde (RC00754)
* 2-Hydroxy-2,4-pentadienoate / 2-Hydroxymuconate semialdehyde (RC00755)

[Pathways]
* Benzoate degradation (map00362)
* Metabolic pathways (map01100)
* Microbial metabolism in diverse environments (map01120)
* Degradation of aromatic compounds (map01220)

[Modules]
* Catechol meta-cleavage, catechol => acetyl-CoA / 4-methylcatechol => propanoyl-CoA (M00569)

The reaction described above: 2-hydroxymuconate-semialdehyde formylhydrolase
KEGG reaction R02604

[Enzymes]
* 2-hydroxymuconate-6-semialdehyde hydrolase (EC 3.7.1.9)

[Orthologs]
* 2-hydroxymuconate-semialdehyde hydrolase (dmpD, xylF, K10216)

[Cross-references]
* RHEA: 14552
